Bitter Taste Receptor T2R14 Modulates Gram-Positive Bacterial Internalization and Survival in Gingival Epithelial Cells
Bitter Taste Receptor T2R14 Modulates Gram-Positive Bacterial Internalization and Survival in Gingival Epithelial Cells. Manoj Reddy Medapati, et al. Int J Mol Sci. 2021 Sep;22(18):9920. PMC8469602, F5

Schematic showing the mechanism of T2R-mediated Gram-positive bacterial internalization and survival in GECs. T2R14-mediated internalization of S. aureus might involve actin remodeling, while S. mutans internalize via T2R/TLR-dependent mechanisms in GECs (pathway (1A,B)). T2R14 in GEC influences actin remodeling (based on cytochalasin D treatment and PAK1-associated actin pull-down), thus modulating bacterial internalization (pathway (2)). The activation to T2R14 signaling by bacteria or their signaling molecules leads to an increased secretion of innate immune markers, such as IL-8/CXCL8 and antimicrobial peptide hBD-2 in GECs. It is currently unknown whether T2R14 internalizes into clathrin-coated vesicles and signals (dotted arrows on the membrane). Figure was drawn by using BioRender, Toronto, ON, Canada.
